Organism: Saccharomyces cerevisiae S288C
Assembly: Heterotrimer

Components:
RSP5 (E3 ubiquitin-protein ligase RSP5, UniProt P39940), 1 copy
UBP2 (Ubiquitin carboxyl-terminal hydrolase 2, UniProt Q01476), 1 copy
RUP1 (UBA domain-containing protein RUP1, UniProt Q12242), 1 copy

EC: 2.3.2.26, 3.4.19.12
Evidence: biological system reconstruction evidence based on inference from background scientific knowledge used in manual assertion (ECO:0005547)
References: PMID 9858558, PMID 19920177, PMID 15933713, PMID 24069405, PMID 31956026

Complex: RSP5-RUP1-UBP2 ubiquitinase/deubiquitinase complex
Complex Portal accession: CPX-26754
Also called: HECT E3 ubiquitin ligase complex

Ubiquitin ligase/deubiqitinase complex. Regulates endocytic trafficking and turnover of plasma membrane proteins. RUP1 acts as an adaptor that recruits UBP2 to RSP5, enabling controlled ubiquitin chain remodelling required for proper substrate sorting and cellular homeostasis. RUP1 promotes RSP5 auto-ubiquitination and recruits the deubiquitinase UBP2, forming a feedback mechanism that fine-tunes RSP5 activity via coordinated auto-ubiquitination and deubiquitination.

Properties: RUP1 regulates RSP5 ubiquitin-protein ligase activity by mediating the interaction between RSP5 and the deubiquitinase UBP2; RUP1's N-terminal UBA domain is thought to present polyubiquitin chains to UBP2 and it is also required for stimulation of UBP2 activity against free Lys63 chains. UBP2's C-terminal is sufficient for interaction with both RUP1 and the RSP5-RUP1 dimer. RSP5's WW domains bind PY motifs in target substrate proteins.

Gene Ontology: ubiquitin ligase complex (GO:0000151); cysteine-type deubiquitinase activity (GO:0004843); protein K63-linked ubiquitination (GO:0070534); ubiquitin-dependent endocytosis (GO:0070086); ubiquitin-dependent protein catabolic process (GO:0006511); ubiquitin protein ligase activity (GO:0061630)